Pathway figure: Neuroinflammation–secretase feedback loop driving amyloidogenesis in Alzheimer’s disease
Paper: Neuroinflammation and Secretase Regulation in Alzheimer’s Disease: From Molecular Cross-Talk to Multi-Target Therapeutics. Giovanni Luca Cipriano, et al. Int J Mol Sci. 2026 Jun;27(11). PMC13256788, F1
Text mining of the figure suggests these Homo sapiens genes: BACE1, IFITM3, TF, STAT3, SIRT1, EBP

Caption: Schematic representation of the neuroinflammation–secretase feedback loop driving amyloidogenesis in Alzheimer’s disease. Aβ deposition activates microglia and astrocytes, promoting the release of pro-inflammatory cytokines, including IL-1β, IL-6, and TNF-α. These mediators activate inflammatory transcription factors such as STAT3, NF-κB, and C/EBPβ, which enhance amyloidogenic secretase pathways, including BACE1, δ-secretase/AEP, and γ-secretase modulation, thereby sustaining further Aβ generation and chronic glial activation
